PECAM1 interactions

Organism: Homo sapiens
Source: Reactome R-HSA-210990

Parent pathway: Cell surface interactions at the vascular wall

PECAM-1/CD31 is a member of the immunoglobulin superfamily (IgSF) and has been implicated to mediate the adhesion and trans-endothelial migration of T-lymphocytes into the vascular wall, T cell activation and angiogenesis. It has six Ig homology domains within its extracellularly and an ITIM motif within its cytoplasmic region. PECAM-1 mediates cellular interactions by both homophilic and heterophilic interactions. The cytoplasmic domain of PECAM-1 contains tyrosine residues which serves as docking sites for recruitment of cytosolic signaling molecules. Under conditions of platelet activation, PECAM-1 is phosphorylated by Src kinase members. The tyrosine residues 663 and 686 are required for recruitment of the SH2 domain containing PTPs.
Evidence (PubMed): 14619965, 12681475

Steps, following the curated links (steps without a link are placed after those that make their inputs):

1. Trans-homophilic interaction of PECAM-1
PECAM-mediated adhesion is complex, because it is capable of binding both to itself (homophilic adhesion) and to non-PECAM ligands (heterophilic adhesion). The trans-homophilic interaction between the two PECAM-1 molecules is mediated by their NH2-terminal membrane distal Ig homology domains 1 and 2 plus the proper spacing formed by the six Ig-homology domains.
2 PECAM1 -> PECAM1 dimer
Compartment: plasma membrane
Where:
  PECAM1 dimer = complex of 2 PECAM1
Evidence (PubMed): 10425179, 9252369

2. Phosphorylation of PECAM-1 by Fyn or Lyn or c-Src
PECAM-1 is capable of transmitting information into the cell following its engagement and becomes tyrosine-phosphorylated during the platelet aggregation process. The Src family of tyrosine kinases (more specifically, Src, Lyn, and c-src) has been widely implicated in the phosphorylation of PECAM-1. Conserved tyrosine residues (Tyr663 and Tyr686) within the PECAM-1 cytoplasmic ITIM motif have been shown to become phosphorylated. Tyrosine phosphorylation of PECAM-1 prompts its association with intracellular signal transduction molecules.
PECAM1 dimer [plasma membrane] + 4 ATP [cytosol] -> p-Y663,Y686-PECAM1 dimer [plasma membrane] + 4 ADP [cytosol]
Catalysed by: Src family tyrosine kinases (SFKs) [cytosol], protein tyrosine kinase activity (EC 2.7.10.2)
Where:
  p-Y663,Y686-PECAM1 dimer = complex of 2 p-Y663,Y686-PECAM1(27-?)
  p-Y663,Y686-PECAM1(27-?): with O4'-phospho-L-tyrosine at 663, O4'-phospho-L-tyrosine at 686
  Src family tyrosine kinases (SFKs) = any of Fyn, LYN, YES1, SRC-1, LCK
Evidence (PubMed): 10858437, 9624175
Leads to: step 4, step 3, step 5, step 6

3. Interaction of PECAM-1 and SHP-1
The phosphorylation of two tandem tyrosine residues (Y663 and Y686) within the cytoplasmic domain of PECAM-1 is required for the downstream signalling events observed following PECAM-1 ligation. Both SH2 domains of SHP-1 are required in tandem to bind PECAM-1.
PTPN6 [cytosol] + p-Y663,Y686-PECAM1(27-?) [plasma membrane] -> PECAM-1:SHP-1 complex [plasma membrane]
Where:
  PECAM-1:SHP-1 complex = complex of PTPN6, p-Y663,Y686-PECAM1(27-?)
Evidence (PubMed): 10350061, 9774457
Follows, from another pathway: PECAM1 is phosphorylated (in Platelet sensitization by LDL)

4. Interaction of PECAM-1 and PLC gamma1
Like SHP-1 and SHP-2, PLC-gamma 1 also interacts with PECAM-1. PLC-gamma 1 binds with both the tyrosine residues (Y663 and Y686). Unlike the N-SH2 domain, the C-SH2 domain on PLC-gamma 1 can only bind phosphotyrosine 663. The engagement of PECAM-1 with PLC-gamma 1 may lead to PLC-gamma 1 activation and subsequent calcium influx.
PLCG1 [cytosol] + p-Y663,Y686-PECAM1(27-?) [plasma membrane] -> PECAM-1:PLC gamma1 complex [plasma membrane]
Where:
  PECAM-1:PLC gamma1 complex = complex of PLCG1, p-Y663,Y686-PECAM1(27-?)
Evidence (PubMed): 10350061

5. Interaction of PECAM-1 and SHIP
PECAM/CD31 is a member of the immunoglobulin superfamily (IgSF) and has been implicated to mediate the adhesion and trans-endothelial migration of T-lymphocytes into the vascular wall, T cell activation and angiogenesis. It has six Ig homology domains within its extracellularly and an ITIM motif within its cytoplasmic region.
PECAM-mediated adhesion is complex, because it is capable of binding both to itself (homophilic adhesion) and to non-PECAM ligands (heterophilic adhesion). The trans-homophilic interaction between the two PECAM-1 molecules is mediated by their NH2-terminal membrane distal Ig homology domains 1 and 2 plus the proper spacing formed by the six Ig-homology domains.
p-Y663,Y686-PECAM1(27-?) [plasma membrane] + INPP5D [cytosol] -> PECAM-1:SHIP1 complex [plasma membrane]
Where:
  PECAM-1:SHIP1 complex = complex of p-Y663,Y686-PECAM1(27-?), INPP5D
Evidence (PubMed): 10350061

6. Interaction of PECAM-1 and SHP-2
PECAM-1 becomes tyrosine-phosphorylated during the platelet aggregation process; the phosphorylation of two tandem tyrosine residues (Y663 and Y686) within the cytoplasmic domain is required for downstream signalling events. Phosphorylation creates docking sites for the protein-tyrosine phosphatase SHP-2. The interaction between SHP-2 and PECAM-1 is dependent upon integrin-mediated platelet/platelet interactions and occurs via the Src homology 2 (SH2) domains of the phosphatase and highly conserved phosphatase-binding motifs encompassing phosphotyrosines 663 and 686 within the cytoplasmic domain of PECAM-1.
PTPN11 [cytosol] + p-Y663,Y686-PECAM1(27-?) [plasma membrane] -> PECAM-1:SHP-2 complex [plasma membrane]
Where:
  PECAM-1:SHP-2 complex = complex of PTPN11, p-Y663,Y686-PECAM1(27-?)
Evidence (PubMed): 9054388
Follows, from another pathway: PECAM1 is phosphorylated (in Platelet sensitization by LDL)

7. Interaction of integrin alphaVbeta3 with PECAM1
Alpha v beta 3 integrin is one of the potential heterophilic ligands of PECAM-1 that is involved in down-regulation of T-cell responses. The heterophilic interaction of alpha v beta 3 integrin on endothelial cells with PEACAM-1 on leukocytes increases the adhesive function of beta integrins on T cells, monocytes, neutrophils and NK cells suggesting that leukocyte PEACAM-1 act as a signaling molecule.
PECAM1 + Integrin alphaVbeta3 -> Integrin alphaVbeta3:PECAM1
Compartment: plasma membrane
Where:
  Integrin alphaVbeta3 = complex of ITGB3, ITGAV(31-1048)
  Integrin alphaVbeta3:PECAM1 = complex of PECAM1, Integrin alphaVbeta3
Evidence (PubMed): 7542249, 8838667

Participating genes (12): FYN, INPP5D, ITGAV, ITGB3, LCK, LYN, PECAM1, PLCG1, PTPN11, PTPN6, SRC, YES1